# N-succinyl-L-diaminopimelate desuccinylase (Succinyl-diaminopimelate desuccinylase, dapE, UniProt A6V936)

Organism: Pseudomonas paraeruginosa PA7
EC: 3.5.1.18
Copies in the complex: 4

## Function
Catalyzes the hydrolysis of N-succinyl-L,L-diaminopimelic acid (SDAP), forming succinate and LL-2,6-diaminoheptanedioate (DAP), an intermediate involved in the bacterial biosynthesis of lysine and meso-diaminopimelic acid, an essential component of bacterial cell walls.

## Reactions catalysed
N-Succinyl-L,L-2,6-diaminopimelate + Water => Succinic acid + L,L-diaminopimelate